Reaction: (+)-linalool,[reduced NADPH---hemoprotein reductase]:oxygen oxidoreductase (8-hydroxylating)
KEGG reaction R09922

Equation:
(+)-Linalool + [Reduced NADPH---hemoprotein reductase] + Oxygen <=> (6E)-8-Hydroxylinalool + [Oxidized NADPH---hemoprotein reductase] + H2O

Compounds:
* H2O (C00001, H2O)
* Oxygen (C00007, O2)
* [Reduced NADPH---hemoprotein reductase] (C03024)
* [Oxidized NADPH---hemoprotein reductase] (C03161)
* (6E)-8-Hydroxylinalool (C04433, C10H18O2)
* (+)-Linalool (C11389, C10H18O)

Substrate-product pairs:
* (6E)-8-Hydroxylinalool / (+)-Linalool (RC01137)

Pathways:
* Monoterpenoid biosynthesis (map00902)
* Biosynthesis of secondary metabolites (map01110)

Enzymes:
* 1.14.99.29 deoxyhypusine monooxygenase (EC 1.14.14.84)

Orthologs:
* linalool 8-monooxygenase (linC, CYP111A, K05525)
* (E)-8-carboxylinalool synthase (CYP76F14, K23810)
